Drug: Uracil (JAN/USAN)
KEGG drug D00027

[Properties]
* Formula: C4H4N2O2
* Exact mass: 112.0273
* Mol weight: 112.09

[Efficacy]
* Antineoplastic (adjunct)

[Comment]
* Same as: C00106
* Product (mixture): D02131<JP>

[Cross-references]
* CAS: 66-22-8
* PubChem: 7847095
* PDB-CCD: URA[PDBj]
* LigandBox: D00027
* NIKKAJI: J4.842I
